Relations of Homo sapiens LEMD1-AS1 in Comparative Toxicogenomics Database, through Pathway Commons

LEMD1-AS1 is affected by formaldehyde [PMID 27905399].